Pathway figure: Iron-dependent hepatic regulation of hepcidin
Paper: Porphyria Cutanea Tarda in a Patient With Hereditary Hemochromatosis: A Complex Overlap Disorder. Alexander Muacevic, et al. Cureus. 2024 Nov 20;16(11). PMC11578537, F7
Automatic matches of the figure's words to Homo sapiens gene names (unchecked): TFR2, HFE, HJV, HAMP, STAT3

Caption: Hepcidin production is transcriptionally regulated in proportion to plasma and tissue iron levels. In conditions of overload (HH and PCT), plasma iron concentrations exceed the iron-binding capacity of transferrin, and the excess non-transferrin-bound iron is taken up by hepatic endothelial cells and upregulates the expression of hepcidin to mitigate any further iron absorption, maintaining homeostasis. Extracellular iron-sensing (holo-transferrin sensing) is dependent on TFR1, TFR2, and HFE, on the surface of hepatocytes. Bone morphogenetic proteins (BMP) produced by liver sinusoidal endothelial cells (LSECs) bind to several key hepcidin regulatory molecules (BMP receptors, HFE, and HJV) to form a transmembrane complex. This activates downstream SMAD signaling, ultimately increasing hepcidin transcription through the HAMP promoter. Inflammatory states enhance hepcidin production through IL-6-mediated JAK/STAT signaling, working synergistically with the BMP pathway [5,16]HJV, hemojuvelin; IL-6, interleukin 6; JAK, Janus kinase; SMAD, small mother against decapentaplegic; STAT, signal transducer and activator of transcription; TFR1/2, transferrin receptor 1/2; HH, hereditary hemochromatosis; PCT, porphyria cutanea tarda
